PDE4C: innate immunity interactions
Curated in InnateDB. Organism: Homo sapiens.

- EP300 interacts with PDE4C (physical association; PDE4C dna). chromatin immunoprecipitation assays, T cell, T-lymphocyte cell line, PMID 15286281